neurogranin
KEGG ortholog K29160
Symbol: NRGN
